BLNK (B-cell linker)
Signalling relations curated in SPIKE. Organism: Homo sapiens.

- Upstream: SYK activates (+) BLNK by phosphorylation [Fu 1998, PMID 9697839]
- Upstream: PTPN6 inhibits (-) BLNK by dephosphorylation [Mizuno 2000, PMID 10903736]
- Interacts with: NCK1 (IP) [PMID 9697839, 16189514]; CBLB (IP) [PMID 16189514]; CD72 (IP) [PMID 16189514]; CD79A [PMID 11449366]; SYK (IP) [PMID 16189514, 18369315]; BTK [PMID 10556826]; CMTM3 [PMID 15087455]; GRB2 (IP) [PMID 9697839, 10556826, 16189514]; VAV1 (IP) [PMID 9697839, 16189514]; LAT2 (IP) [PMID 16713569]; MAP4K1 [PMID 11514608]; PTPN6 (IP) [PMID 10903736, 16189514]; SH3KBP1 (IP) [PMID 16189514]; PLCG2 (IP) [PMID 10438904, 16189514]; PLCG1 [PMID 9697839]; ERBB2 [PMID 16273093]